Relations of Homo sapiens p-cresol in HumanCyc, through Pathway Commons
The pairs below are inferred automatically from reactions and complexes. Any citations are for those, not for the pair itself.

p-cresol is used to produce adenosine 3',5'-bismonophosphate(4-); p-cresol sulfate(1-).
p-cresol reacts with 3'-phosphonato-5'-adenylyl sulfate(4-).